Protein lipoylation via endogenous pathway in Vibrio vulnificus (strain CMCP6)

Class: Protein modification

Sub-pathway: protein N(6)-(lipoyl)lysine from octanoyl-[acyl-carrier-protein]
Step 1 of 2: Octanoyltransferase, gene lipB (VV1_0283), UniProt Q8DFD2, EC 2.3.1.181
  octanoyl-[ACP] + L-lysyl-[protein] = N(6)-octanoyl-L-lysyl-[protein] + holo-[ACP] + H(+) [RHEA:17665]
  Location: Cytoplasm
  Evidence for the pathway: by sequence model
Step 2 of 2: Lipoyl synthase, gene lipA (VV1_0284), UniProt Q8DFD1, EC 2.8.1.8
  [[Fe-S] cluster scaffold protein carrying a second [4Fe-4S](2+) cluster] + N(6)-octanoyl-L-lysyl-[protein] + 2 oxidized [2Fe-2S]-[ferredoxin] + 2 S-adenosyl-L-methionine + 4 H(+) = [[Fe-S] cluster scaffold protein] + N(6)-[(R)-dihydrolipoyl]-L-lysyl-[protein] + 4 Fe(3+) + 2 hydrogen sulfide + 2 5'-deoxyadenosine + 2 L-methionine + 2 reduced [2Fe-2S]-[ferredoxin] [RHEA:16585]
  Cofactors: [4Fe-4S] cluster
  Location: Cytoplasm
  Function: Catalyzes the radical-mediated insertion of two sulfur atoms into the C-6 and C-8 positions of the octanoyl moiety bound to the lipoyl domains of lipoate-dependent enzymes, thereby converting the octanoylated domains into lipoylated derivatives.
  Evidence for the pathway: by sequence model
